MRPS18C: pathway-derived functional interactions
Reactome functional interaction network. Organism: Homo sapiens.

- MRPS18C acts on [catalysis, same complex, shared input] GADD45GIP1, MRPL1, MRPL10, MRPL11, MRPL12, MRPL13, MRPL14, MRPL15, MRPL16, MRPL17, MRPL18, MRPL19, MRPL2, MRPL20, MRPL21, MRPL22, MRPL23, MRPL24, MRPL27, MRPL28, MRPL3, MRPL30, MRPL32, MRPL33, MRPL34, MRPL35, MRPL36, MRPL37, MRPL38, MRPL39, MRPL4, MRPL40, MRPL41, MRPL42, MRPL43, MRPL44, MRPL45, MRPL46, MRPL47, MRPL48, MRPL49, MRPL50, MRPL51, MRPL52, MRPL53, MRPL54, MRPL55, MRPL57, MRPL58, MRPL9, OXA1L.
- MRPS18C is functionally linked, without direction, to [same complex, shared input] GFM1, GFM2, MRRF, MTIF2, MTIF3, MTRF1L, TUFM.
- MRPS18C is functionally linked, without direction, to [same complex] AURKAIP1, CHCHD1, DAP3, ERAL1, KGD4, MRPS10, MRPS11, MRPS12, MRPS14, MRPS15, MRPS16, MRPS17, MRPS2, MRPS21, MRPS22, MRPS23, MRPS24, MRPS25, MRPS26, MRPS27, MRPS28, MRPS30, MRPS31, MRPS33, MRPS34, MRPS35, MRPS5, MRPS6, MRPS7, MRPS9, PTCD3.